# DDHD1
Type: protein
Organism: Homo sapiens
Identifier: Q8NEL9
Protein name: Phospholipase DDHD1

Targets:
DDHD1 up-regulates the quantity of 1-acyl-sn-glycerol 3-phosphate (small molecule) by chemical modification. PMID 22922100
DDHD1 up-regulates the quantity of long-chain fatty acid anion (small molecule) by chemical modification. PMID 22922100
DDHD1 down-regulates the quantity of phosphatidic acid (small molecule) by chemical modification. PMID 22922100